Reaction: H(+) + NADPH + 7-Ketolithocholate = NADP(+) + ursodeoxycholate
Mass and charge balanced.
Compounds:
- H(+) (MNXM1; mnx:PROTON), H, charge 1, SMILES [H+]
- NADPH (MNXM738702; chebi:57783), C21H26N7O17P3, charge -4, SMILES NC(=O)C1=CN([C@@H]2O[C@H](COP(=O)([O-])OP(=O)([O-])OC[C@H]3O[C@@H](N4C=NC5=C4N=CN=C5N)[C@H](OP(=O)([O-])[O-])[C@@H]3O)[C@@H](O)[C@H]2O)C=CC1
- 7-Ketolithocholate (MNXM744476; biggM:7klitchol), C24H37O4, charge -1, SMILES C[C@@H](CCC(=O)[O-])C1CCC2C3C(=O)CC4C[C@H](O)CC[C@]4(C)C3CC[C@@]21C
- NADP(+) (MNXM5; chebi:58349), C21H25N7O17P3, charge -3, SMILES NC(=O)C1=CC=C[N+]([C@@H]2O[C@H](COP(=O)([O-])OP(=O)([O-])OC[C@H]3O[C@@H](N4C=NC5=C4N=CN=C5N)[C@H](OP(=O)([O-])[O-])[C@@H]3O)[C@@H](O)[C@H]2O)=C1
- ursodeoxycholate (MNXM728837; chebi:78604), C24H39O4, charge -1, SMILES C[C@H](CCC(=O)[O-])[C@H]1CC[C@H]2[C@@H]3[C@@H](O)C[C@@H]4C[C@H](O)CC[C@]4(C)[C@H]3CC[C@]12C

The same reaction in each source database:
- BiGG: Nicotinamide adenine dinucleotide phosphate + Ursodeoxycholate = H+ + Nicotinamide adenine dinucleotide phosphate - reduced + 7-Ketolithocholate
- VMH: h + Nicotinamide adenine dinucleotide phosphate - reduced + 7-Ketolithocholate => Nicotinamide adenine dinucleotide phosphate + Ursodiol

Names: Formation of Ursodeoxycholate

Source identifiers: BiGG HC02194c, VMH HC02194c
MetaNetX MNXR158087
